MNXR104580: Alpha-N-Acetylneuraminate Alpha-2, 8-Sialyltransferase

Reaction: CMP (MNXM1103302) + GT3 (homo sapiens) (MNXM7406) = CMP-N-acetyl-beta-neuraminate (MNXM1103953) + GD3 (homo sapiens) (MNXM6274)
Not balanced or not checked.
Compounds:
- CMP (MNXM1103302; chebi:60377), C9H12N3O8P, charge -2, SMILES NC1=NC(=O)N([C@@H]2O[C@H](COP(=O)([O-])[O-])[C@@H](O)[C@H]2O)C=C1
- GT3 (homo sapiens) (MNXM7406; biggM:gt3_hs), C64H104N4O37*, charge -3, SMILES [*]C(=O)N[C@@H](CO[C@@H]1O[C@H](CO)[C@@H](O[C@@H]2O[C@H](CO)[C@H](O)[C@H](O[C@]3(C(=O)[O-])C[C@H](O)[C@@H](NC(C)=O)C([C@H](O)[C@@H](CO)O[C@]4(C(=O)[O-])C[C@H](O)[C@@H](NC(C)=O)C([C@H](O)[C@@H](CO)O[C@]5(C(=O)[O-])C[C@H](O)[C@@H](NC(C)=O)C([C@H](O)[C@H](O)CO)O5)O4)O3)[C@H]2O)[C@H](O)[C@H]1O)[C@H](O)/C=C/CCCCCCCCCCCCC
- CMP-N-acetyl-beta-neuraminate (MNXM1103953; chebi:57812), C20H29N4O16P, charge -2, SMILES CC(=O)N[C@H]1[C@H]([C@H](O)[C@H](O)CO)O[C@](OP(=O)([O-])OC[C@H]2O[C@@H](N3C=CC(N)=NC3=O)[C@H](O)[C@@H]2O)(C(=O)[O-])C[C@@H]1O
- GD3 (homo sapiens) (MNXM6274; biggM:gd3_hs), C53H88N3O29*, charge -2, SMILES [*]C(=O)N[C@@H](CO[C@@H]1O[C@H](CO)[C@@H](O[C@@H]2O[C@H](CO)[C@H](O)[C@H](O[C@]3(C(=O)[O-])C[C@H](O)[C@@H](NC(C)=O)C([C@H](O)[C@@H](CO)O[C@]4(C(=O)[O-])C[C@H](O)[C@@H](NC(C)=O)C([C@H](O)[C@H](O)CO)O4)O3)[C@H]2O)[C@H](O)[C@H]1O)[C@H](O)/C=C/CCCCCCCCCCCCC

The same reaction in each source database:
- BiGG HMR_0855 (Alpha-N-Acetylneuraminate Alpha-2, 8-Sialyltransferase): CMP C9H12N3O8P + H+ + GT3 (homo sapiens) = CMP-N-acetylneuraminate + GD3 (homo sapiens)
- BiGG ST8SIA51g (Beta-galactoside alpha-2,3-sialyltransferase): H+ + CMP C9H12N3O8P + GT3 (homo sapiens) = CMP-N-acetylneuraminate + GD3 (homo sapiens)
